One subsystem of OptFlux repository model iAbaylyiV4, a genome-scale metabolic model of Acinetobacter baylyi ADP1: 3 reactions and 3 genes.
The model file names no subsystems; reactions are grouped by the subsystem or pathway that their identifiers have in BiGG, VMH, KEGG or MetaCyc, so a group may be only a fragment of its pathway.

reaction | equation | compartment | EC | gene rule | PMID
2-dehydropantoate 2-reductase | nadp + l-pantoate <=> 2-dehydropantoate + nadph | cytosol | - | ilvC [ACIAD3102] | -
3-methyl-2-oxobutanoate hydroxymethyltransferase | 5,10-methylene-thf + h2o + 2-keto-isovalerate => 2-dehydropantoate + thf | cytosol | - | panB [ACIAD3061] | -
pantoate--beta-alanine ligase | beta-alanine + l-pantoate + atp <=> amp + pyrophosphate + pantothenate | cytosol | - | panC [ACIAD3060] | -

Subsystem: phosphopantothenate biosynthesis I